6030452D12Rik: innate immunity interactions
Curated in InnateDB. Organism: Mus musculus.

- Complex of 291 interactors (physical association; G3bp1 rna, Mug1 rna, Sepsecs rna, Kif24 rna, Rtn3 rna, Tmem210 rna, Bpifb5 rna, Bcas1 rna, Mamld1 rna, 4933411K16Rik rna, Mfge8 rna, Tead3 rna, Cope rna, P4htm rna, Dnttip1 rna, Rab11fip2 rna, Dnajc10 rna, Src rna, Fbxo28 rna, Fstl4 rna, Mrpl15 rna, Zc3h10 rna, Mob3b rna, Mt4 rna, Bdkrb1 rna, Hmox1 rna, 6030452D12Rik rna, Ubr3 rna, Ikbke rna, Ctnna1 rna, Dcaf7 rna, Kndc1 rna, Camk1g rna, Dcaf5 rna, Hira rna, Ranbp2 rna, Kpnb1 rna, Mink1 rna, BC025446 rna, 1700019G17Rik rna, Ddx17 rna, Taar9 rna, Pgf rna, Mapk8ip2 rna, Rps2 rna, Slc25a4 rna, Chid1 rna, Slc25a1 rna, Pycrl rna, Tmprss3 rna, Gm6460 rna, Draxin rna, Tnxb rna, Fus rna, Rangap1 rna, Stk17b rna, Gtpbp6 rna, Fgfr4 rna, Miox rna, 2310061C15Rik rna, Tnrc6c rna, Nlrc5 rna, Epn1 rna, Dlst rna, Neu1 rna, Asb13 rna, Rere rna, Luc7l2 rna, Srsf1 rna, Ccnc rna, Ebf4 rna, Chd4 rna, Mknk2 rna, Hadh rna, Scarf2 rna, 2310036O22Rik rna, Acsf2 rna, Cxcr4 rna, Ddi2 rna, Mtch2 rna, Zfp692 rna, Ifngr2 rna, March6 rna, Rundc3a rna, Snhg3 rna, Kpna2 rna, Sox15 rna, BC005537 rna, Hdac10 rna, Pcsk7 rna, Npm3 rna, Pfkl rna, Gabarap rna, Serpina10 rna, Ddx51 rna, Sdk2 rna, Csnk1g2 rna, Pi4ka rna, Rnf115 rna, Sumo3 rna, Gnpat rna, Masp2 rna, Tbrg4 rna, Vamp2 rna, Sdf2l1 rna, Alg9 rna, Cth rna, Parvg rna, Tssk5 rna, Sh3rf1 rna, Zranb2 rna, Sec24c rna, Recql5 rna, Psmd6 rna, Parl rna, Rsl24d1 rna, Rnf5 rna, Mdn1 rna, Rab4b rna, Rexo1 rna, Thumpd3 rna, Atp13a2 rna, Pou2af1 rna, Timm23 rna, Chd3 rna, Tmbim6 rna, Ifrd2 rna, Srsf5 rna, Gnas rna, Smg5 rna, Hnrnpab rna, Mal rna, Pex19 rna, Srpr rna, Rnf4 rna, Olfr1163 rna, Traf2 rna, Bap1 rna, Aspa rna, Shisa5 rna, Acaca rna, Ddx50 rna, Olfr684 rna, Rbx1 rna, Coq6 rna, Dtnb rna, Eif4g1 rna, Morc2a rna, Opn5 rna, Anapc2 rna, Lrrc33 rna, Rabggtb rna, Pdia6 rna, Tcf3 rna, Glt8d1 rna, Wdr61 rna, Inhbb rna, Adnp2 rna, Ilf3 rna, Ubp1 rna, Ranbp3 rna, R3hdm1 rna, Mcm7 rna, Xrn2 rna, Hiat1 rna, Mcm4 rna, Pa2g4 rna, P2rx4 rna, Dand5 rna, Slc29a1 rna, Elovl1 rna, Ccna2 rna, Rbm38 rna, Dtymk rna, Appbp2 rna, ORF61 rna, Mef2d rna, Mkrn1 rna, Tkt rna, Ddx49 rna, Dgkz rna, Amy1 rna, Nat10 rna, Ankzf1 rna, Cabin1 rna, Ptp4a2 rna, Lactb2 rna, Pml rna, Imp3 rna, Polr2d rna, Bst2 rna, Emd rna, 2010204K13Rik rna, D4Wsu53e rna, Lrrc71 rna, Rcl1 rna, Arhgap23 rna, Ahcy rna, Bhlhe40 rna, Cyb5r1 rna, Bag3 rna, Ivns1abp rna, Lphn1 rna, Ak2 rna, Spcs3 rna, Tug1 rna, Nedd8 rna, B4galt1 rna, Pitpnm2 rna, 2410001C21Rik rna, Actc1 rna, Rasal1 rna, Rnf123 rna, TDPOZ1 rna, 1300001I01Rik rna, Xrcc6bp1 rna, Rer1 rna, Cyb5b rna, Pcnp rna, Stmn1 rna, Nup62 rna, Gna11 rna, Ncapd2 rna, Dpp7 rna, Vipas39 rna, Arfgap1 rna, Cd72 rna, Mll2 rna, Klhdc2 rna, Mll3 rna, Rmnd1 rna, 2810008D09Rik rna, Wdr77 rna, Slc35c2 rna, Tlk2 rna, Pdcd6 rna, Irf3 rna, Rgl2 rna, Rrnad1 rna, Clk1 rna, BC005624 rna, Zcchc17 rna, Fermt3 rna, Dync1li1 rna, Ing4 rna, Ace rna, Mettl22 rna, Tef rna, Dnaja3 rna, Pafah1b3 rna, Pdcd11 rna, Atp2a1 rna, Sall1 rna, Ctsa rna, Atg4d rna, Rbm6 rna, Slc25a12 rna, Psmb7 rna, Dctn2 rna, Ino80 rna, Chtop rna, Fbxl3 rna, Bmi1 rna, Csnk1d rna, Arl1 rna, Clcn4-2 rna, Tuba3a rna, Oxct1 rna, Trim25 rna, Tbc1d23 rna, Pnp rna, Mbtd1 rna, Trim11 rna, Akt3 rna, Kif1c rna, Prpsap1 rna, Smap2 rna, Larp1 rna, Olfr456 rna, Supt4h1 rna, Spata2 rna, Uhrf1bp1l rna, Sae1 rna). rna immunoprecipitation, B cell, spleen, PMID 23553835